EC 1.1.1.274: 2,5-didehydrogluconate reductase (2-dehydro-D-gluconate-forming)

Other names: 2,5-diketo-D-gluconate reductase
Class: Oxidoreductases (EC 1.-.-.-) > Acting on the CH-OH group of donors (EC 1.1.-.-) > With NAD(+) or NADP(+) as acceptor (EC 1.1.1.-)
Reaction catalysed:
- 2-dehydro-D-gluconate + NADP(+) = 2,5-didehydro-D-gluconate + NADPH + H(+)
Rhea reactions: 2-dehydro-D-gluconate + NADP(+) = 2,5-didehydro-D-gluconate + NADPH + H(+) (RHEA:23828)
Comments:
- The enzyme is involved in the catabolism of 2,5-didehydrogluconate. cf. EC 1.1.1.346.

Swiss-Prot proteins (1 in 1 organisms):
- Corynebacterium sp. (strain SHS752001): dkgB (P15339)
